Data on one enzyme class from the literature (BRENDA)
Reaction: Phaseollidin hydrate = phaseollidin + H2O

Natural substrates and products:
- Phaseollidin + H2O -> ? (the enzyme of the bean pathogen is involved in detoxification of the antimicrobial phytoalexin produced by Phaseolus vulgaris); Fusarium solani [Turbek 1992]

Substrates and products:
- Phaseollidin + H2O -> Phaseollidin hydrate; Fusarium solani [Turbek 1992]

KM:
- 0.007 mM for phaseollidin; Fusarium solani [Turbek 1992]

Localisation:
- extracellular; Fusarium solani [Turbek 1992]

Source tissue:
- culture filtrate; Fusarium solani [Turbek 1992]

Enzyme: EC 4.2.1.97: phaseollidin hydratase.
Class: phaseollidin hydratase
MetaCyc pathways: pterocarpan phytoalexins modification (maackiain, medicarpin, pisatin, phaseollin)
Protein:
- f. sp. phaseoli; Fusarium solani [Turbek 1992]

References:
[Turbek 1992] Turbek, C.S.; Smith, D.A.; Schardl, C.L. An extracellular enzyme from Fusarium solani f. sp. phaseoli which catalyzes hydration of the isoflavonoid phytoalexin phaseolidin (1992), FEMS Microbiol. Lett., 94, 187-190.